# Nascent polypeptide-associated complex
Organism: Homo sapiens
Complex Portal accession: CPX-676
Also called: NAC complex; NACA-NACB complex; NAC-alpha-NAC-beta complex; alphaNAC-betaNAC complex
Assembly: Heterodimer

Protein chaperone that reversibly binds to cytoplasmic ribosomes. Prevents inappropriate targeting of non-secretory polypeptides to the endoplasmic reticulum (ER) by binding to nascent polypeptide chains as they emerge from the ribosome and blocking their interaction with the signal recognition particle (SRP), which normally targets nascent secretory peptides to the ER.

Gene Ontology: nascent polypeptide-associated complex (GO:0005854); cytoplasm (GO:0005737); unfolded protein binding (GO:0051082); negative regulation of protein localization to endoplasmic reticulum (GO:1905551)

Components:
1. BTF3 (Transcription factor BTF3, UniProt P20290), 1 copy
2. NACA (Nascent polypeptide-associated complex subunit alpha, UniProt Q13765), 1 copy

PDB structures: 3lkx
Evidence: physical interaction evidence used in manual assertion (ECO:0000353); wwpdb:3mcb
References: PMID 23604074